Secondary metabolite biosynthesis in Aspergillus lentulus

Class: Secondary metabolite biosynthesis

Member: Nonribosomal peptide synthetase nitA, gene nitA, UniProt A0ABQ1B439, EC 6.3.2.-
  Cofactors: pantetheine 4'-phosphate
  Function: Nonribosomal peptide synthetase, part of the gene cluster that mediates the biosynthesis of (-)-auranthine, a fungal natural product containing a nitrile group (PubMed:40099513). The A1 domain of nitA activates two molecules of anthranilic acid (Ant), and the A2 domain activates L-gamma-cyanohomoalanine (L-gamma-CHA) synthesized by nitB to generate a linear tripeptide. This intermediate is then cycloreleased by the nitA C(T) domain and spontaneously cyclizes intramolecularly to generate a tetracyclic core (PubMed:40099513).
  Evidence for the pathway: experimental (PMID:40099513)
Member: Argininosuccinate synthetase-like protein nitB, gene nitB, UniProt A0AAN4PT81, EC 6.3.4.-
  Cofactors: Mg(2+)
  Function: Argininosuccinate synthetase-like protein, part of the gene clusters that mediate the biosynthesis of (+)-auranthine or (-)-auranthine, fungal natural products containing a nitrile group (PubMed:40099513). NitB is responsible for the synthesis of nitrile-containing amino acid L-gamma-cyanohomoalanine (L-gamma-CHA) using L-glutamine (L-Gln) as a substrate (PubMed:40099513). L-Asn, L-Asp, and L-Glu are not recognized as substrates, whereas when D-Gln is used as a substrate, the reaction rate is about 5% of that with L-Gln (PubMed:40099513). L-gamma-CHA is one of the sunstrates of the NRPS nitA in (-)-auranthine producing strains and nitC in (+)-auranthine producing strains (PubMed:40099513).
  Evidence for the pathway: experimental (PMID:40099513)
Member: Nonribosomal peptide synthetase nitC, gene nitC, UniProt P0DYB6, EC 6.3.2.-
  Cofactors: pantetheine 4'-phosphate
  Function: Nonribosomal peptide synthetase, part of the gene cluster that mediates the biosynthesis of (+)-auranthine, a fungal natural product containing a nitrile group (PubMed:40099513). The A1 domain of nitC activates two molecules of anthranilic acid (Ant), and the A2 domain activates L-gamma-cyanohomoalanine (L-gamma-CHA) synthesized by nitB to generate a linear tripeptide. The E domain in the second module converts L-gamma-CHA to D-gamma-CHA while it is tethered to the T2 domain before the linear tripeptide intermediate is formed. This intermediate is then cycloreleased by the nitC C(T) domain and spontaneously cyclizes intramolecularly to generate a tetracyclic core (PubMed:40099513).
  Evidence for the pathway: experimental (PMID:40099513)
Member: Nonribosomal peptide synthetase sidE, gene sidE, UniProt A0AAN4T853, EC 6.3.2.-
  Function: Nonribosomal peptide synthetase involved in the biosynthesis of both fumimycin and lentofuranine (PubMed:36706030). Uses fumaric acid and L-alanine as substrates to catalyzes the biosynthesis of the cyclic and highly reactive azlactone fumarylazlactone (PubMed:36706030). Fumarylazlactone then spontaneously condenses with the intermediate compound produced by the terrein biosynthetic enzymes terA, terB and terC to form fumimycin and lentofuranine (PubMed:36706030).
  Evidence for the pathway: experimental (PMID:36706030)
Member: Non-reducing polyketide synthase terA, gene terA, UniProt A0AAN4T7F6, EC 2.3.1.-
  3 malonyl-CoA + acetyl-CoA + 2 H(+) => orsellinate + 3 CO2 + 4 CoA [RHEA:62972]
  Function: Non-reducing polyketide synthase; part of the gene cluster that mediates the biosynthesis of terrein, a fungal metabolite with ecological, antimicrobial, antiproliferative, and antioxidative activities (PubMed:36706030). Is also involved in the biosynthesis of both fumimycin and lentofuranine (PubMed:36706030). The first step in the terrein pathway is performed by the polyketide synthase terA that produces 2,3-dehydro-6-hydroxymellein (2,3-dehydro-6-HM) by condensing acetyl-CoA with four malonyl-CoA units. 2,3-dehydro-6-HM is further converted to 6-hydroxymellein (6-HM) by the 6-hydroxymellein synthase terB. The monooxygenases terC and terD, the multicopper oxidase terE and the Kelch-like protein terF are then involved in the transformation of 6-HM to terrein (By similarity). The biosynthesis of fumimycin and lentofuranine appears to diverge from terrein after the steps catalyzed by terA, terB and terC (PubMed:36706030). Indeed, the intermediate compound produced by terA, terB and terC spontaneously condenses with the cyclic and highly reactive fumarylazlactone produced by the NRPS sidE to form fumimycin or lentofuranine (PubMed:36706030).
  Evidence for the pathway: experimental (PMID:36706030)
Member: 6-hydroxymellein synthase terB, gene terB, UniProt A0AAN4T769, EC 2.3.1.-
  Function: 6-hydroxymellein synthase; part of the gene cluster that mediates the biosynthesis of terrein, a fungal metabolite with ecological, antimicrobial, antiproliferative, and antioxidative activities (PubMed:36706030). Is also involved in the biosynthesis of both fumimycin and lentofuranine (PubMed:36706030). The first step in the terrein pathway is performed by the polyketide synthase terA that produces 2,3-dehydro-6-hydroxymellein (2,3-dehydro-6-HM) by condensing acetyl-CoA with four malonyl-CoA units, respectively. 2,3-dehydro-6-HM is further converted to 6-hydroxymellein (6-HM) by the 6-hydroxymellein synthase terB. The monooxygenases terC and terD, the multicopper oxidase terE and the Kelch-like protein terF are then involved in the transformation of 6-HM to terrein (By similarity). The biosynthesis of fumimycin and lentofuranine appears to diverge from terrein after the steps catalyzed by terA, terB and terC (PubMed:36706030). Indeed, the intermediate compound produced by terA, terB and terC spontaneously condenses with the cyclic and highly reactive fumarylazlactone produced by the NRPS sidE to form fumimycin or lentofuranine (PubMed:36706030).
  Evidence for the pathway: experimental (PMID:36706030)
Member: FAD-dependent monooxygenase terC, gene terC, UniProt A0AAN4T7P3, EC 1.-.-.-
  Function: FAD-dependent monooxygenase; part of the gene cluster that mediates the biosynthesis of terrein, a fungal metabolite with ecological, antimicrobial, antiproliferative, and antioxidative activities (PubMed:36706030). Is also involved in the biosynthesis of both fumimycin and lentofuranine (PubMed:36706030). The first step in the terrein pathway is performed by the polyketide synthase terA that produces 2,3-dehydro-6-hydroxymellein (2,3-dehydro-6-HM) by condensing acetyl-CoA with four malonyl-CoA units. 2,3-dehydro-6-HM is further converted to 6-hydroxymellein (6-HM) by the 6-hydroxymellein synthase terB. The monooxygenases terC and terD, the multicopper oxidase terE and the Kelch-like protein terF are then involved in the transformation of 6-HM to terrein (By similarity). The biosynthesis of fumimycin and lentofuranine appears to diverge from terrein after the steps catalyzed by terA, terB and terC (PubMed:36706030). Indeed, the intermediate compound produced by terA, terB and terC spontaneously condenses with the cyclic and highly reactive fumarylazlactone produced by the NRPS sidE to form fumimycin or lentofuranine (PubMed:36706030).
  Evidence for the pathway: experimental (PMID:36706030)
Member: FAD-dependent monooxygenase terD, gene terD, UniProt A0AAN4PD52, EC 1.-.-.-
  Function: FAD-dependent monooxygenase; part of the gene cluster that mediates the biosynthesis of terrein, a fungal metabolite with ecological, antimicrobial, antiproliferative, and antioxidative activities (PubMed:36706030). The first step in the terrein pathway is performed by the polyketide synthase terA that produces 2,3-dehydro-6-hydroxymellein (2,3-dehydro-6-HM) by condensing acetyl-CoA with four malonyl-CoA units. 2,3-dehydro-6-HM is further converted to 6-hydroxymellein (6-HM) by the 6-hydroxymellein synthase terB. The monooxygenases terC and terD, the multicopper oxidase terE and the Kelch-like protein terF are then involved in the transformation of 6-HM to terrein (By similarity).
  Evidence for the pathway: experimental (PMID:36706030)
Member: Multicopper oxidase terE, gene terE, UniProt A0AAN4PCE0, EC 1.-.-.-
  Function: Multicopper oxidase; part of the gene cluster that mediates the biosynthesis of terrein, a fungal metabolite with ecological, antimicrobial, antiproliferative, and antioxidative activities (PubMed:36706030). The first step in the terrein pathway is performed by the polyketide synthase terA that produces 2,3-dehydro-6-hydroxymellein (2,3-dehydro-6-HM) by condensing acetyl-CoA with four malonyl-CoA units. 2,3-dehydro-6-HM is further converted to 6-hydroxymellein (6-HM) by the 6-hydroxymellein synthase terB. The monooxygenases terC and terD, the multicopper oxidase terE and the Kelch-like protein terF are then involved in the transformation of 6-HM to terrein (By similarity).
  Evidence for the pathway: experimental (PMID:36706030)
